Pathway figure: Role of MAIT cells in spondyloarthritis (SpA)
Paper: MAIT cells: potent major cellular players in the IL-17 pathway of spondyloarthritis?. Eric Toussirot, et al. RMD Open. 2018;4(2):e000821. PMC6326357, F1
Possible Homo sapiens genes, matched automatically to the figure's text: APCS, APC, CD69, MR1, RORC, CCR2, CCR6, IL23R, IL7R, CXCR6

Caption: Potential role of MAIT cells in spondyloarthritis (SpA). MAIT cells are activated by MR1 ligands derived from bacteria and yeasts able to produce vitamin B2 (riboflavin) metabolites. Cytokines, such as IL-7, IL-12, IL-18 and IFN-γ, can also directly activate MAIT cells by an antigen-independent mechanism. MAIT cells are characterised by the semi-invariant T-cell receptor (TCR) composed by an invariant α chain (Vα7.2 segment paired with Jα12, 20 or 33) and a restricted β chain repertoire (Vβ2, Vβ8, Vβ13 or Vβ22). They are CD8+ or double negative (CD4–/CD8–), express CD45RO isoform and high levels of CD161, several chemokine receptors (CCR2, CCR5, CCR6, CXCR6,…) and interleukin (IL) receptors, as well transcription factors, including some involved in IL-17A production (IL-23R, RORγt/RORc). MAIT cells are preferentially located at the inner barriers, such as the lamina propria of the intestine. The α4 integrins (α4β1 and α4β7) regulate tissue homing of activated lymphocytes. MAIT may express α4β7 as a marker suggesting activation in the gut. MAIT express also α4β1 integrin (also known as VLA-4), associated with chemokine receptors responsible for homing to the sites of active inflammation, presumably sacroiliac joints, entheseal structures and peripheral joints in SpA. Once activated by microbial ligands, they can produce high levels of Th17 cytokines, IL-17A and IL-22, and also Th1 cytokines (TNF, IFN-γ). IL-17A promotes local inflammation, while IL-22 contributes to osteoproliferative changes and ligamentous ossifications. Circulating MAIT of patients with SpA express CD69 activation marker. Factors implicated in the type 1 response are in green, while factors involved in the type 17 pathway are in red. PLZF, promyelocytic leukaemia zinc finger; RORγt, retinoid-related orphan receptor-γt.
